Automatic matches of the figure's words to Homo sapiens gene names (unchecked): HIF1A, TIGAR, PTEN, GLO1, LDHA, PDC, LDHB, HCAR1

Caption: Metabolism of Lactate and Acetyl-CoA. The production of L-lactate mainly occurs through glycolysis. Moreover, glutamine metabolism and extracellular lactate are also important sources of intracellular lactate, supplying substrates for lysine lactylation (Kla). D-lactate is present in relatively low amounts in normal human cells and is predominantly produced by bacteria. In human cells, D-lactate can be generated via the glyoxalase pathway. The intermediate products are methylglyoxal (MGO) and S-lactoylglutathione (LGSH), which respectively serve as substrates for N-ε-(carboxyethyl)-lysine (Kce) and D-lactylation-lysine (Kdla). Acetyl-CoA is the hub of cellular metabolism. It can be produced from the metabolism of glucose, lipids, and amino acids, providing a substrate for lysine acetylation (Kac). GLO: Glyoxalase; MCT: Monocarboxylate transporter; HCAR1: Hydroxycarboxylic acid receptor 1; LDH: Lactate dehydrogenase; PDC: Pyruvate dehydrogenase complex. The figure was drawn using Figdraw
Paper: Lactylation and acetylation: parallel paths, divergent deeds, and research dilemmas. Wei Jiang, et al. J Transl Med. 2026;24(NA). PMC13134354, F2
Pathway figure: Metabolism of Lactate and Acetyl-CoA
